3-deoxy-D-manno-octulosonate biosynthesis in Agrobacterium fabrum (strain C58 / ATCC 33970) (Agrobacterium tumefaciens (strain C58))

Class: Carbohydrate biosynthesis

Sub-pathway: 3-deoxy-D-manno-octulosonate from D-ribulose 5-phosphate
Step 2 of 3: 2-dehydro-3-deoxyphosphooctonate aldolase, gene kdsA (Atu1424), UniProt Q8UFH3, EC 2.5.1.55
  D-arabinose 5-phosphate + phosphoenolpyruvate + H2O = 3-deoxy-alpha-D-manno-2-octulosonate-8-phosphate + phosphate [RHEA:14053]
  Location: Cytoplasm
  Evidence for the pathway: by sequence model
